LexA regulon
Bacteroides pectinophilus ATCC 43243, RegPrecise 3

Biological process: SOS response
Effector: DNA damage
Regulator family: LexA
Regulator locus tag: BACPEC_00341
Regulog: LexA - Clostridia-3
Regulator type: Transcription factor
Regulation mode: repressor
Size: 4 genes in 3 operons
Method: comparative genomics reconstruction; positions are relative to the first gene's start codon

Regulated operons:
Operon umuC-BACPEC_01776
  Site: GCAAACTTTTGTTCGA at -111 (score 4.8)
  umuC (BACPEC_02977): DNA polymerase V involved in DNA-repair
  BACPEC_01776 (BACPEC_02978): hypothetical protein
Operon lexA
  Sites: TCAAACATTCGTTTGT at -171 (score 4.9); CCGAACAAATTTTCTG at -133 (score 4.7)
  lexA (BACPEC_00341): SOS-response repressor and protease LexA (EC 3.4.21.88)
Operon PF01476
  Sites: CAGAAAATTTGTTCGG at -115 (score 4.7); ACAAACGAATGTTTGA at -77 (score 4.9)
  PF01476 (BACPEC_00340): Peptidoglycan-binding lysin domain
